Plcd4, phospholipase C, delta 4 (Mus musculus)

Lipid-related gene in the LIPID MAPS Proteome Database (LMP002075). Gene ID 18802. UniProt Q8K3R3.

Synonyms: 4921507K24Rik
Alternate names: 1-phosphatidylinositol 4,5-bisphosphate phosphodiesterase delta-4; PLC-delta-4; phospholipase C-delta-4; phosphoinositide phospholipase C-delta-4; 1-phosphatidylinositol-4,5-bisphosphate phosphodiesterase delta-4
Map Location: 1 C3 1 38.54 cM
EC Number: 3.1.4.11
Catalytic Activity: 1-phosphatidyl-1D-myo-inositol 4,5- bisphosphate + H(2)O = 1D-myo-inositol 1,4,5-trisphosphate + diacylglycerol.
Cofactor: Name=Ca(2+); Xref=ChEBI:CHEBI:29108; Evidence={ECO:0000250}; Note=Binds 3 Ca(2+) ions per subunit. Two of the Ca(2+) ions are bound to the C2 domain. {ECO:0000250};
Disruption Phenotype: Mice are either sterile or produce few small litters. In these mice, fewer eggs become activated and the Ca(2+) transients associated with fertilization are absent or delayed. Sperm are unable to initiate the acrosome reaction. {ECO:0000269 PubMed:11340203}.
Function: Hydrolyzes the phosphatidylinositol 4,5-bisphosphate (PIP2) to generate 2 second messenger molecules diacylglycerol (DAG) and inositol 1,4,5-trisphosphate (IP3). DAG mediates the activation of protein kinase C (PKC), while IP3 releases Ca(2+) from intracellular stores. Required for acrosome reaction in sperm during fertilization, probably by acting as an important enzyme for intracellular Ca(2+) mobilization in the zona pellucida- induced acrosome reaction. May play a role in cell growth. Modulates the liver regeneration in cooperation with nuclear PKC. Overexpression up-regulates the Erk signaling pathway and proliferation. {ECO:0000269 PubMed:11340203, ECO:0000269 PubMed:12695499, ECO:0000269 PubMed:16998201}.
Induction: By treatment with growth factors such as bradykinin, lysophosphatidic acid, and Ca(2+) ionophore in addition to serum. {ECO:0000269 PubMed:10601847}.
Similarity: Contains 1 C2 domain. {ECO:0000255 PROSITE- ProRule:PRU00041}.
Similarity: Contains 1 PH domain. {ECO:0000255 PROSITE- ProRule:PRU00145}.
Similarity: Contains 1 PI-PLC X-box domain. {ECO:0000255 PROSITE- ProRule:PRU00270}.
Similarity: Contains 1 PI-PLC Y-box domain. {ECO:0000255 PROSITE- ProRule:PRU00271}.
Similarity: Contains 3 EF-hand domains. {ECO:0000255 PROSITE- ProRule:PRU00448}.
Subcellular Location: Membrane {ECO:0000250}; Peripheral membrane protein {ECO:0000250}. Nucleus {ECO:0000250}. Cytoplasm {ECO:0000250}. Endoplasmic reticulum {ECO:0000250}. Note=Localizes primarily to intracellular membranes mostly to the endoplasmic reticulum. {ECO:0000250}.
Subunit: Interacts with GRIP1. {ECO:0000269 PubMed:16272139}.
KEGG pathways: Calcium signaling pathway; Thyroid hormone signaling pathway
GO function: calcium ion binding (IEA); phosphatidylinositol phospholipase C activity (IEA); phospholipase C activity (TAS); signal transducer activity (IEA)
GO process: acrosome reaction (IMP); intracellular signal transduction (IEA); lipid catabolic process (IEA); phosphatidylinositol metabolic process (TAS); signal transduction (TAS)
GO component: endoplasmic reticulum (IEA); intracellular (IDA); membrane (IEA); nucleus (IEA)
Domains: 1-phosphatidylinositol 4,5-bisphosphate phosphodiesterase delta-4; C2 domain; EF-hand domain; EF-hand domain pair; PLC-like phosphodiesterase, TIM beta/alpha-barrel domain; Phosphoinositide phospholipase C family; Phospholipase C, phosphatidylinositol-specific , X domain; Phospholipase C, phosphatidylinositol-specific, Y domain; Phospholipase C, phosphoinositol-specific, EF-hand-like; Pleckstrin homology domain; Pleckstrin homology-like domain